Relations of Homo sapiens SMOX in HumanCyc, through Pathway Commons
These relations were computed from reaction records, so a cited paper may support only one of the underlying steps.

SMOX catalyses a step that follows the step catalysed by SMS [PMID 2730590, 12141946, 12727196].
SMOX catalyses a step that precedes the step catalysed by CAT [PMID 1999334, 10656833, 10666617, 11454677, 12141946, 12727196 and 1 more]; DHPS [PMID 12141946, 12727196]; EPX [PMID 12141946, 12727196]; GPX1 [PMID 5549561, 8204670, 12141946, 12727196]; GPX2 [PMID 8428933, 12141946, 12727196]; GPX3 [PMID 3619451, 3668526, 12141946, 12727196]; GPX5 [PMID 12141946, 12727196]; GPX6 [PMID 12141946, 12727196]; GPX7 [PMID 12141946, 12727196, 22157330]; GPX8 [PMID 12141946, 12727196]; LPO [PMID 12141946, 12727196]; PRDX1 [PMID 12141946, 12727196]; PRDX2 [PMID 12141946, 12727196]; PXDN [PMID 12141946, 12727196]; PXDNL [PMID 12141946, 12727196]; SMS [PMID 2730590, 12141946, 12727196]; TPO [PMID 12141946, 12727196].
SMOX controls consumption of 3,3,3-tetraminium(4+); N(1)-acetylsperminium(3+).
SMOX controls production of N(1)-acetylspermidinium(2+); N-(3-ammoniopropyl)-4-ammoniobutanal; alkane-alpha,omega-diammonium(2+); bis(3-azaniumylpropyl)azanium.